An enzyme

Reaction:
  Endonucleolytic cleavage near pyrimidine dimers to products with 5'-phosphate

This enzyme is deoxyribonuclease (pyrimidine dimer).
EC 3.1.25.1
Class: Hydrolases > Acting on ester bonds > Site-specific endodeoxyribonucleases that are specific for altered bases
Also called: endodeoxyribonuclease (pyrimidine dimer); endodeoxyribonuclease (pyrimidine dimer); bacteriophage T4 endodeoxyribonuclease V; T4 endonuclease V

Comment:
  Acts on a damaged strand, 5' from the damaged site.

Orthologs:
  deoxyribonuclease (pyrimidine dimer) (K01161)

History:
  EC 3.1.25.1 created 1978

References:
  Braun AG et al. Enzymatic repair of DNA: SITES OF HYDROLYSIS BY THE Escherichia coli endonuclease specific for pyrimidine dimers (correndonuclease II). Biochemistry 15:4116-20 (1976) PMID:786366
  Riazuddin S and Grossman L. Micrococcus luteus correndonucleases. II. Mechanism of action of two endonucleases specific for DNA containing pyrimidine dimers. J Biol Chem 252:6287-93 (1977) PMID:330526
